# FOS (Fos proto-oncogene, AP-1 transcription factor subunit) (part 1 of 2)

Organism: Homo sapiens
Source: OmniPath curated transcription factor targets

Targets, with the resources that list them (801):
- AAMP: ENCODE-proximal
- AARS1 (alanyl-tRNA synthetase 1): DoRothEA, ENCODE-proximal, PAZAR
- ABCB8: DoRothEA, ENCODE-proximal, PAZAR; PMID 20139302
- ABCC2: DoRothEA, ENCODE-proximal, PAZAR
- ABCG1: ENCODE-distal
- ABHD2: DoRothEA, HOCOMOCO, PAZAR; PMID 20139302
- ABLIM3: DoRothEA, ENCODE-proximal, PAZAR, ReMap
- ACAP1: ENCODE-distal
- ACOT8: ENCODE-proximal
- ACSM3: DoRothEA, ENCODE-distal, PAZAR
- ACTA1: CollecTRI, DoRothEA, DoRothEA-A, ORegAnno, PAZAR, TRRUST; PMID 1460048
- ACTL6A: DoRothEA, ENCODE-proximal, PAZAR; PMID 20139302
- ADAM9: DoRothEA, ENCODE-proximal, PAZAR
- ADAMTS16: DoRothEA, ENCODE-distal, PAZAR
- ADH1B: ENCODE-distal
- ADH6: ENCODE-distal
- AFF1 (ALF transcription elongation factor 1): DoRothEA, ENCODE-proximal, HOCOMOCO, PAZAR, ReMap
- AGFG2: DoRothEA, ENCODE-proximal, PAZAR; PMID 20139302
- AGPAT1: DoRothEA, ENCODE-proximal, PAZAR
- AHNAK: DoRothEA, ENCODE-proximal, PAZAR, ReMap
- AIFM3: ENCODE-distal
- AK2: DoRothEA, ENCODE-proximal, PAZAR; PMID 20139302
- AKAP8L: DoRothEA, ENCODE-proximal, PAZAR; PMID 20139302
- AKR1D1: DoRothEA, PAZAR; PMID 20139302
- ALCAM: DoRothEA, ENCODE-proximal, ReMap
- ALDOC (aldolase, fructose-bisphosphate C): ENCODE-distal
- ALKBH7: DoRothEA, ENCODE-proximal, PAZAR; PMID 20139302
- AMDHD2 (amidohydrolase domain containing 2): DoRothEA, ENCODE-proximal, PAZAR
- AMN: ENCODE-distal
- ANG: ENCODE-distal
- ANGPT2: KEGG-MEDICUS
- ANGPTL4: DoRothEA, ENCODE-proximal, PAZAR
- ANKHD1: ENCODE-proximal
- ANKRD1: ENCODE-proximal
- ANKRD11: DoRothEA, PAZAR; PMID 20139302
- ANKRD16: DoRothEA, ENCODE-proximal, PAZAR
- ANKRD30BL (ankyrin repeat domain 30B like): DoRothEA, ENCODE-proximal, PAZAR
- ANKRD39: DoRothEA, ENCODE-proximal, PAZAR
- ANO3: ENCODE-distal
- ANO8: DoRothEA, PAZAR; PMID 20139302
- ANOS1: ENCODE-distal
- ANP32A: DoRothEA, ENCODE-proximal, PAZAR
- ANP32E: DoRothEA, ENCODE-proximal, PAZAR
- ANXA1: DoRothEA, ENCODE-proximal, PAZAR, ReMap
- ANXA2: DoRothEA, ENCODE-proximal, HOCOMOCO, PAZAR, ReMap
- AP2A1: DoRothEA, ENCODE-proximal, PAZAR; PMID 20139302
- AP3M2 (adaptor related protein complex 3 subunit mu 2): DoRothEA, ENCODE-proximal, PAZAR
- AP5Z1: DoRothEA, ENCODE-proximal, PAZAR; PMID 20139302
- APEX1: DoRothEA, ENCODE-proximal, PAZAR
- APOBR (apolipoprotein B receptor): ENCODE-distal
- APOC1: DoRothEA, ENCODE-distal, PAZAR
- APOC2 (apolipoprotein C2): ENCODE-distal
- APOE: DoRothEA, ENCODE-distal, PAZAR
- APOH: ENCODE-distal
- ARAF: DoRothEA, ENCODE-proximal, PAZAR
- ARHGAP19: DoRothEA, ENCODE-proximal, PAZAR
- ARHGAP22: ENCODE-proximal
- ARHGAP24: DoRothEA, ENCODE-proximal, PAZAR, ReMap
- ARHGEF10L: DoRothEA, ENCODE-distal, PAZAR
- ARID4A: DoRothEA, ENCODE-proximal, PAZAR; PMID 20139302
- ARL16: ENCODE-proximal
- ARL6IP5 (ARF like GTPase 6 interacting protein 5): DoRothEA, ENCODE-proximal, PAZAR
- ARMH1: DoRothEA, ENCODE-proximal, PAZAR; PMID 20139302
- ARRDC4: DoRothEA, ENCODE-proximal, PAZAR; PMID 20139302
- ART4 (ADP-ribosyltransferase 4 (inactive) (Dombrock blood group)): DoRothEA, ENCODE-proximal, PAZAR
- ARVCF: DoRothEA, ENCODE-proximal, PAZAR
- ASF1B: DoRothEA, PAZAR; PMID 20139302
- ASPSCR1: ENCODE-distal
- ATP5F1B: DoRothEA, ENCODE-proximal, PAZAR; PMID 20139302
- ATP5IF1: DoRothEA, ENCODE-proximal, PAZAR
- ATP5MC1: DoRothEA, ENCODE-proximal, PAZAR
- ATP6V0D1: DoRothEA, ENCODE-proximal, PAZAR
- ATP6V1G1: DoRothEA, ENCODE-proximal, PAZAR
- ATP8B1: DoRothEA, ENCODE-distal, PAZAR, ReMap
- ATXN1: DoRothEA, ENCODE-proximal, PAZAR, ReMap
- AXL: DoRothEA, ENCODE-proximal, HOCOMOCO, PAZAR
- AZI2: KEGG
- BABAM1: DoRothEA, ENCODE-proximal, PAZAR; PMID 20139302
- BATF3: CollecTRI, DoRothEA, PAZAR, RegNetwork, TRED, TRRUST; PMID 12087103
- BAZ1B: DoRothEA, ENCODE-proximal, PAZAR
- BCAS3 (BCAS3 microtubule associated cell migration factor): DoRothEA, ENCODE-proximal, PAZAR; PMID 20139302
- BCAT1: DoRothEA, ENCODE-proximal, PAZAR
- BCL10: DoRothEA, ENCODE-proximal, PAZAR
- BCL2L1: CollecTRI, DoRothEA, PAZAR, TRRUST; PMID 16911523
- BEST3: DoRothEA, ENCODE-proximal, PAZAR
- BFSP1: DoRothEA, ENCODE-proximal, HOCOMOCO, PAZAR
- BLOC1S3: CollecTRI, ENCODE-proximal, ExTRI; PMID 8627667
- BMAL1: DoRothEA, ENCODE-proximal, PAZAR
- BPGM: DoRothEA, ENCODE-proximal, PAZAR
- BPIFB2: ENCODE-distal
- BST2: DoRothEA, ENCODE-distal, PAZAR
- BTBD19: DoRothEA, ENCODE-proximal, PAZAR
- C11orf91: DoRothEA, ENCODE-proximal, PAZAR
- C21orf58 (chromosome 21 open reading frame 58): DoRothEA, ENCODE-proximal, PAZAR
- C7: KEGG
- CA9: CollecTRI, DoRothEA, HTRI, HTRIdb; PMID 11672442
- CALCR: KEGG
- CALM3: DoRothEA, ENCODE-distal, PAZAR
- CALR: DoRothEA, ENCODE-proximal, PAZAR
- CAMLG: ENCODE-distal
- CAMTA1: DoRothEA, ENCODE-proximal, PAZAR; PMID 20139302
- CAPN2: DoRothEA, ENCODE-proximal, PAZAR, ReMap
- CARD6: ENCODE-distal
- CARD8 (caspase recruitment domain family member 8): DoRothEA, ENCODE-proximal, HOCOMOCO, JASPAR, PAZAR
- CASP9: CollecTRI, DoRothEA, TRRUST; PMID 20188076
- CAV1: DoRothEA, ENCODE-proximal, PAZAR
- CBX5: DoRothEA, ENCODE-proximal, PAZAR
- CCDC61: DoRothEA, PAZAR; PMID 20139302
- CCHCR1: ENCODE-proximal
- CCK: CollecTRI, DoRothEA, TRRUST; PMID 1360635, 7693011
- CCL11: KEGG
- CCL17: KEGG
- CCL2: CollecTRI, CytReg, DoRothEA, DoRothEA-A, ExTRI, GEREDB, KEGG, PAZAR; PMID 12667961, 14752027, 16206198, 17424890, 18024959, 18443042, 19404962, 7602115 and 2 more
- CCL3L3: KEGG
- CCL4L2: KEGG
- CCL7: KEGG
- CCN2: CollecTRI, ENCODE-proximal, GEREDB; PMID 20877562
- CCND1: CollecTRI, DoRothEA, ExTRI, JASPAR, KEGG, NTNU.Curated, PAZAR, RegNetwork, TRED, TRRUST; PMID 11287611, 14508521, 15282324, 15994929, 19847806, 20188076, 21474819, 22550166 and 2 more
- CCND3: DoRothEA, KEGG-MEDICUS, PAZAR
- CCNL2 (cyclin L2): DoRothEA, ENCODE-proximal, PAZAR
- CCNP: DoRothEA, PAZAR; PMID 20139302
- CCR7: DoRothEA, ENCODE-distal, PAZAR
- CCT3: DoRothEA, ENCODE-proximal, PAZAR
- CCT7: DoRothEA, PAZAR; PMID 20139302
- CD109 (CD109 molecule): DoRothEA, ENCODE-proximal, PAZAR
- CD274: KEGG
- CD300LB: DoRothEA, PAZAR; PMID 20139302
- CD40LG: CollecTRI, DoRothEA, DoRothEA-A, HTRI, HTRIdb, KEGG, RegNetwork, TRED, TRRUST; PMID 11160303
- CD59 (CD59 molecule (CD59 blood group)): DoRothEA, ENCODE-proximal, JASPAR, PAZAR
- CD7: DoRothEA, ENCODE-distal, JASPAR, PAZAR
- CD93: ENCODE-proximal
- CDC45: DoRothEA, ENCODE-proximal, PAZAR
- CDCA2: DoRothEA, HOCOMOCO, PAZAR; PMID 20139302
- CDCA3: ENCODE-proximal
- CDK2AP2: DoRothEA, ENCODE-proximal, PAZAR; PMID 20139302
- CDK4: CollecTRI, DoRothEA, ENCODE-proximal, ExTRI, KEGG, PAZAR; PMID 8846917
- CDR2: DoRothEA, ENCODE-proximal, PAZAR
- CEMIP: DoRothEA, ENCODE-distal, PAZAR
- CENPA: DoRothEA, ENCODE-proximal, PAZAR; PMID 20139302
- CENPX: PAZAR; PMID 20139302
- CEP131: DoRothEA, ENCODE-proximal, PAZAR
- CEP89: ENCODE-proximal
- CERS1: KEGG
- CGGBP1: DoRothEA, ENCODE-proximal, PAZAR
- CHAF1A: DoRothEA, ENCODE-proximal, PAZAR
- CHD6: DoRothEA, ENCODE-proximal, PAZAR
- CHGB: CollecTRI, DoRothEA, HTRI, HTRIdb; PMID 20359597
- CHL1 (cell adhesion molecule L1 like): ENCODE-distal
- CHRNA9 (cholinergic receptor nicotinic alpha 9 subunit): DoRothEA, KEGG-MEDICUS, PAZAR
- CKS1B: ENCODE-proximal
- CLCN7: DoRothEA, ENCODE-proximal, PAZAR
- CLDN9 (claudin 9): DoRothEA, PAZAR; PMID 20139302
- CLU: CollecTRI, DoRothEA, DoRothEA-A, ENCODE-proximal, ExTRI, HTRI, HTRIdb, PAZAR, TRRUST; PMID 10406964
- CNEP1R1 (CTD nuclear envelope phosphatase 1 regulatory subunit 1): DoRothEA, ENCODE-proximal, PAZAR
- CNOT1 (CCR4-NOT transcription complex subunit 1): DoRothEA, ENCODE-proximal, PAZAR; PMID 20139302
- CNOT3: DoRothEA, ENCODE-proximal, PAZAR; PMID 20139302
- COL1A2: DoRothEA, ENCODE-distal, PAZAR
- COL6A1 (collagen type VI alpha 1 chain): DoRothEA, ENCODE-distal, JASPAR, PAZAR
- COL6A3: ENCODE-distal
- COLEC12: DoRothEA, ENCODE-distal, PAZAR
- COPZ1: DoRothEA, ENCODE-proximal, PAZAR; PMID 20139302
- COQ8A: DoRothEA, ENCODE-proximal, PAZAR
- CPLX1: DoRothEA, PAZAR; PMID 20139302
- CREB3L2: DoRothEA, ENCODE-proximal, PAZAR
- CREM: CollecTRI, DoRothEA, ENCODE-distal, PAZAR, TRRUST; PMID 21757709
- CRP (C-reactive protein): CollecTRI, DoRothEA, ExTRI, GEREDB, TRRUST; PMID 18292576, 23955082
- CSH1: KEGG
- CSPG4: ENCODE-distal
- CSRNP1: ARACNe-GTEx, DoRothEA, ENCODE-proximal, PAZAR
- CSTA: CollecTRI, DoRothEA, DoRothEA-A, HTRI, HTRIdb, TRRUST; PMID 9651321
- CTSH: ENCODE-distal
- CTSO: KEGG
- CTTNBP2NL (CTTNBP2 N-terminal like): DoRothEA, ENCODE-proximal, PAZAR
- CXCL1 (C-X-C motif chemokine ligand 1): KEGG
- CXCL10: KEGG
- CXCL8: CollecTRI, CytReg, DoRothEA, DoRothEA-A, ENCODE-proximal, ExTRI, HTRI, HTRIdb, KEGG, PAZAR, TRRUST; PMID 10969814, 11973337, 12218154, 12748173, 14686613, 15005855, 15057743, 15615716 and 9 more
- CXCR4: ARACNe-GTEx, DoRothEA, ENCODE-distal, PAZAR
- CYP19A1: CollecTRI, DoRothEA, HOCOMOCO, PAZAR, SIGNOR; PMID 19022561
- CYP1A2: CollecTRI, DoRothEA, ExTRI, GEREDB, TRRUST; PMID 12135113
- CYTIP: ARACNe-GTEx, DoRothEA, ENCODE-distal, PAZAR
- DAB2: DoRothEA, ENCODE-distal, PAZAR
- DCAF11: ENCODE-proximal
- DCAF15: DoRothEA, ENCODE-proximal, PAZAR; PMID 20139302
- DCAF7: DoRothEA, ENCODE-proximal, PAZAR; PMID 20139302
- DCAKD: DoRothEA, PAZAR; PMID 20139302
- DCN: DoRothEA, ENCODE-distal, PAZAR
- DCUN1D4: DoRothEA, ENCODE-proximal, PAZAR; PMID 20139302
- DDA1: DoRothEA, ENCODE-proximal, PAZAR
- DDAH1: DoRothEA, ENCODE-proximal, PAZAR
- DDIT3: CollecTRI, DoRothEA, FANTOM4, JASPAR, PAZAR, TRRUST; PMID 20188076
- DDX39A: DoRothEA, ENCODE-proximal, PAZAR
- DEGS1: ENCODE-distal
- DGCR8: DoRothEA, ENCODE-proximal, PAZAR; PMID 20139302
- DGKG: DoRothEA, PAZAR; PMID 20139302
- DGLUCY: DoRothEA, PAZAR; PMID 20139302
- DKK1: ENCODE-proximal
- DNAAF3: DoRothEA, ENCODE-proximal, PAZAR
- DNAJB5: DoRothEA, ENCODE-proximal, PAZAR; PMID 20139302
- DNAJC30 (DnaJ heat shock protein family (Hsp40) member C30): ENCODE-distal
- DNM2: DoRothEA, ENCODE-proximal, PAZAR; PMID 20139302
- DOLPP1: DoRothEA, ENCODE-proximal, PAZAR; PMID 20139302
- DOT1L: DoRothEA, ENCODE-proximal, PAZAR
- DPYSL3: ENCODE-distal
- DRC10 (dynein regulatory complex subunit 10): DoRothEA, ENCODE-proximal, PAZAR; PMID 20139302
- DRC3: DoRothEA, ENCODE-proximal, PAZAR; PMID 20139302
- DUSP1: ARACNe-GTEx, DoRothEA, ENCODE-proximal, PAZAR
- DUSP5: ARACNe-GTEx, DoRothEA, ENCODE-proximal, PAZAR
- DVL2: DoRothEA, ENCODE-proximal, PAZAR
- DYNLL2: DoRothEA, ENCODE-distal, PAZAR
- DYNLT4: DoRothEA, ENCODE-proximal, PAZAR
- EAF2: ENCODE-distal
- EBI3: ENCODE-distal
- ECD: ENCODE-distal
- ECE1: DoRothEA, ENCODE-distal, PAZAR, ReMap
- EDN1: CollecTRI, ENCODE-distal, ExTRI, KEGG, NTNU.Curated; PMID 1918021, 21239258
- EHBP1: DoRothEA, PAZAR; PMID 20139302
- EIF2AK3: DoRothEA, ENCODE-proximal, PAZAR; PMID 20139302
- EIF4A1: ENCODE-proximal
- EIF5: DoRothEA, ENCODE-proximal, JASPAR, PAZAR
- ELK3: DoRothEA, ENCODE-proximal, PAZAR
- ELOVL2: DoRothEA, ENCODE-distal, PAZAR
- ELP4: DoRothEA, ENCODE-proximal, PAZAR
- EML4: DoRothEA, ENCODE-distal, PAZAR
- EMP1: DoRothEA, ENCODE-proximal, ReMap
- ENC1 (ectodermal-neural cortex 1): DoRothEA, ENCODE-proximal, PAZAR
- ENO1: DoRothEA, ENCODE-proximal, PAZAR
- ENPP2: DoRothEA, ENCODE-distal, PAZAR, ReMap
- ENSA: DoRothEA, ENCODE-proximal, PAZAR; PMID 20139302
- EPM2AIP1: DoRothEA, ENCODE-proximal, PAZAR
- ERBB3: DoRothEA, ENCODE-distal, HOCOMOCO, PAZAR
- ERCC2: DoRothEA, ENCODE-proximal, PAZAR
- ERCC4: CollecTRI, DoRothEA, ExTRI, PAZAR, TRRUST; PMID 20976523
- ERCC8 (ERCC excision repair 8, CSA ubiquitin ligase complex subunit): KEGG
- ERF: DoRothEA, PAZAR; PMID 20139302
- ERI3: DoRothEA, ENCODE-proximal, PAZAR
- ESM1 (endothelial cell specific molecule 1): DoRothEA, ENCODE-proximal, PAZAR
- ETFB: DoRothEA, ENCODE-distal, PAZAR
- ETV4: DoRothEA, ENCODE-distal, PAZAR
- ETV5: DoRothEA, ENCODE-proximal, PAZAR
- EVI5L (ecotropic viral integration site 5 like): DoRothEA, ENCODE-proximal, PAZAR; PMID 20139302
- EXOC4: DoRothEA, ENCODE-proximal, PAZAR, ReMap
- EZR: CollecTRI, DoRothEA, ExTRI, GEREDB, PAZAR, TRRUST; PMID 19164283
- FAAP24: DoRothEA, ENCODE-proximal, PAZAR; PMID 20139302
- FABP3: ENCODE-distal
- FADS3: DoRothEA, ENCODE-distal, PAZAR
- FAM117A: DoRothEA, ENCODE-proximal, PAZAR; PMID 20139302
- FANCF (FA complementation group F): ENCODE-proximal
- FANK1: DoRothEA, ENCODE-proximal, PAZAR
- FAS: CollecTRI, DoRothEA, KEGG, PAZAR, RegNetwork, TRED, TRRUST; PMID 10903433
- FBH1: DoRothEA, ENCODE-proximal, PAZAR
- FBXO24: DoRothEA, ENCODE-proximal, PAZAR; PMID 20139302
- FBXO5: DoRothEA, ENCODE-proximal, PAZAR
- FDFT1: DoRothEA, ENCODE-proximal, PAZAR; PMID 20139302
- FGFBP1: CollecTRI, DoRothEA, ExTRI, NTNU.Curated, TRRUST; PMID 10753873
- FGL1: ENCODE-distal
- FHL2: DoRothEA, ENCODE-proximal, PAZAR, ReMap
- FIBIN: ENCODE-distal
- FKBP1A: ENCODE-proximal
- FLAD1: DoRothEA, ENCODE-proximal, PAZAR; PMID 20139302
- FLOT1: ENCODE-proximal
- FLYWCH1: DoRothEA, PAZAR; PMID 20139302
- FMO4: CollecTRI, DoRothEA, TRRUST; PMID 20188076
- FNBP1: DoRothEA, ENCODE-distal, PAZAR
- FOS: CollecTRI, DoRothEA, ExTRI, FANTOM4, PAZAR, TRRUST; PMID 10050039, 10082538, 10319324, 10381381, 10891373, 11145955, 11389180, 11557580 and 71 more
- FOSL1: CollecTRI, DoRothEA, ENCODE-proximal, ExTRI, FANTOM4, GEREDB, PAZAR; PMID 15514944, 17371847, 8446579, 13679379
- FOSL2: CollecTRI, DoRothEA, ENCODE-proximal, GEREDB, PAZAR; PMID 7862446
- FOXA1: CollecTRI, DoRothEA, HOCOMOCO, PAZAR, TRRUST; PMID 22577344
- FOXA2: ENCODE-distal
- FOXL1: DoRothEA, ENCODE-distal, JASPAR, PAZAR
- FRYL: DoRothEA, ENCODE-proximal, PAZAR; PMID 20139302
- FTCD: DoRothEA, ENCODE-distal, PAZAR
- FUT3: ENCODE-distal
- FUT6: ENCODE-distal
- FYB1 (FYN binding protein 1): DoRothEA, ENCODE-distal, PAZAR
- G3BP1: DoRothEA, ENCODE-proximal, PAZAR; PMID 20139302
- GADD45A: DoRothEA, ENCODE-proximal, PAZAR, ReMap
- GATAD2A: DoRothEA, ENCODE-proximal, PAZAR; PMID 20139302
- GATAD2B: DoRothEA, ENCODE-proximal, PAZAR; PMID 20139302
- GBA1: DoRothEA, ENCODE-proximal, PAZAR
- GBP4: ENCODE-distal
- GET3: DoRothEA, PAZAR; PMID 20139302
- GET4: DoRothEA, ENCODE-proximal, PAZAR; PMID 20139302
- GFAP: DoRothEA, PAZAR; PMID 1918004
- GFM2: DoRothEA, ENCODE-distal, PAZAR
- GGT5 (gamma-glutamyltransferase 5): ENCODE-distal
- GIMAP4: ENCODE-distal
- GJA4: ENCODE-distal
- GLO1: DoRothEA, ENCODE-proximal, PAZAR
- GLRX5: DoRothEA, ENCODE-proximal, PAZAR
- GNAZ: ENCODE-proximal
- GOLPH3L: DoRothEA, ENCODE-proximal, PAZAR; PMID 20139302
- GOLT1B: ENCODE-proximal
- GOT1: DoRothEA, ENCODE-proximal, PAZAR; PMID 20139302
- GPCPD1: DoRothEA, ENCODE-distal, PAZAR
- GPR108: DoRothEA, ENCODE-proximal, PAZAR; PMID 20139302
- GPR132: ENCODE-distal
- GPR84 (G protein-coupled receptor 84): DoRothEA, PAZAR; PMID 20139302
- GRK6: DoRothEA, PAZAR; PMID 20139302
- GSDMB: ENCODE-distal
- GSG1: ENCODE-proximal
- GSTP1 (glutathione S-transferase pi 1): CollecTRI, DoRothEA, ExTRI, PAZAR, RegNetwork, TRED, TRRUST; PMID 2112105, 8206948, 8702826
- H2AC12: DoRothEA, ENCODE-proximal, PAZAR
- H2AC17: DoRothEA, ENCODE-proximal, PAZAR; PMID 20139302
- H2AC25: DoRothEA, ENCODE-proximal, PAZAR
- H2AC7: DoRothEA, ENCODE-proximal, PAZAR
- H2AJ: ENCODE-proximal
- H2AZ2: DoRothEA, ENCODE-proximal, PAZAR; PMID 20139302
- H2BC11: DoRothEA, ENCODE-proximal, PAZAR
- H2BC12: DoRothEA, ENCODE-proximal, PAZAR; PMID 20139302
- H2BC15: DoRothEA, ENCODE-proximal, PAZAR
- H2BC26: ENCODE-proximal
- H2BC6: ENCODE-proximal
- H3-3B: ARACNe-GTEx, DoRothEA, ENCODE-proximal, PAZAR
- H3C3: DoRothEA, ENCODE-proximal, PAZAR
- HAMP: ENCODE-distal
- HBP1 (HMG-box transcription factor 1): DoRothEA, ENCODE-proximal, PAZAR; PMID 20139302
- HCFC1R1: ENCODE-proximal
- HCLS1: ENCODE-distal
- HDGFL2: ENCODE-proximal
- HECTD2: DoRothEA, ENCODE-distal, PAZAR
- HECW2: DoRothEA, ENCODE-distal, PAZAR, ReMap
- HEXA: DoRothEA, ENCODE-proximal, PAZAR
- HEXA-AS1: ENCODE-proximal
- HGS: DoRothEA, ENCODE-proximal, PAZAR
- HLF: DoRothEA, ENCODE-distal, PAZAR
- HLTF: DoRothEA, ENCODE-proximal, PAZAR
- HMGA1: DoRothEA, ENCODE-proximal, JASPAR, PAZAR
- HMGCS1: DoRothEA, ENCODE-proximal, PAZAR; PMID 20139302
- HNF1A: ENCODE-distal
- HNRNPA1: DoRothEA, ENCODE-proximal, PAZAR; PMID 20139302
- HNRNPC: DoRothEA, ENCODE-proximal, PAZAR; PMID 20139302
- HNRNPL: DoRothEA, ENCODE-proximal, PAZAR; PMID 20139302
- HNRNPUL1: DoRothEA, ENCODE-proximal, PAZAR; PMID 20139302
- HOMEZ: DoRothEA, ENCODE-proximal, PAZAR
- HSD17B2: ENCODE-distal
- HSD3B2: CollecTRI, SIGNOR; PMID 19022561
- HSP90B1: DoRothEA, ENCODE-proximal, PAZAR
- HSPA5: CollecTRI, DoRothEA, ENCODE-proximal, ExTRI, PAZAR; PMID 10472808, 11719466, 20139302
- HSPB6: DoRothEA, PAZAR; PMID 20139302
- HSPH1: CollecTRI, DoRothEA, PAZAR, TRRUST; PMID 20188076
- HYCC1: DoRothEA, ENCODE-proximal, PAZAR; PMID 20139302
- IARS1: DoRothEA, ENCODE-proximal, PAZAR
- IER3: ENCODE-proximal
- IFI16: DoRothEA, ENCODE-proximal, PAZAR
- IFT27: DoRothEA, ENCODE-proximal, PAZAR
- IGFBP5: ENCODE-distal
- IKZF3: ENCODE-distal
- IL12RB1: KEGG
- IL1A: CollecTRI, CytReg, DoRothEA, DoRothEA-A, HTRI, HTRIdb, KEGG, TRRUST; PMID 8688489
- IL1RN: CollecTRI, CytReg, DoRothEA, ENCODE-distal, PAZAR; PMID 11933077
- IL33R: ENCODE-proximal
- ILF2: DoRothEA, ENCODE-proximal, PAZAR
- IMMP1L: ENCODE-proximal
- INCENP: DoRothEA, ENCODE-proximal, PAZAR; PMID 20139302
- ING1 (inhibitor of growth family member 1): DoRothEA, ENCODE-proximal, PAZAR
- INSIG2: DoRothEA, ENCODE-distal, PAZAR
- INSYN2B: ENCODE-proximal
- IRF2 (interferon regulatory factor 2): DoRothEA, ENCODE-distal, PAZAR
- IRF2BP2: DoRothEA, ENCODE-proximal, JASPAR, PAZAR
- IRF4: DoRothEA, ENCODE-distal, PAZAR
- ISM2: ENCODE-distal
- ISOC2: DoRothEA, ENCODE-proximal, PAZAR; PMID 20139302
- ITGA5: DoRothEA, ENCODE-proximal, PAZAR, RegNetwork, TRED
- ITGB3: KEGG
- ITGB5: DoRothEA, ENCODE-proximal, PAZAR, ReMap
- ITGBL1: ENCODE-proximal
- ITIH2: ENCODE-distal
- ITPR1: DoRothEA, ENCODE-distal, PAZAR, ReMap
- ITPRID2: DoRothEA, ENCODE-distal, PAZAR
- ITPRIP (inositol 1,4,5-trisphosphate receptor interacting protein): DoRothEA, ENCODE-proximal, PAZAR
- JUP: DoRothEA, ENCODE-proximal, PAZAR; PMID 20139302
- KAT5: DoRothEA, ENCODE-proximal, PAZAR
- KAT6B: DoRothEA, ENCODE-proximal, PAZAR; PMID 20139302
- KATNB1: DoRothEA, ENCODE-proximal, PAZAR; PMID 20139302
- KCNAB2: DoRothEA, HOCOMOCO, PAZAR; PMID 20139302
- KCTD9 (potassium channel tetramerization domain containing 9): ENCODE-proximal
- KDM4A: DoRothEA, PAZAR; PMID 20139302
- KDM4B: DoRothEA, ENCODE-proximal, PAZAR; PMID 20139302
- KDM5B: DoRothEA, ENCODE-distal, PAZAR
- KHSRP: ENCODE-proximal
- KIF1B: DoRothEA, ENCODE-proximal, PAZAR
- KLF1: ENCODE-distal
- KLHDC10: DoRothEA, ENCODE-proximal, PAZAR
- KLK8: ENCODE-distal
- KMT2A: DoRothEA, ENCODE-proximal, PAZAR; PMID 20139302
- KMT5C: DoRothEA, ENCODE-proximal, PAZAR; PMID 20139302
- LAMB1: DoRothEA, ENCODE-proximal, PAZAR
- LAMP1: DoRothEA, ENCODE-proximal, PAZAR
- LAMTOR4: DoRothEA, ENCODE-proximal, PAZAR
- LCN2: KEGG
- LDLR: CollecTRI, DoRothEA, ENCODE-proximal, GEREDB, PAZAR; PMID 7683421
- LENG1: DoRothEA, ENCODE-proximal, PAZAR; PMID 20139302
- LGR5: DoRothEA, ENCODE-distal, PAZAR
- LIMS1: DoRothEA, ENCODE-proximal, PAZAR, ReMap
- LIN37: ENCODE-proximal
- LMNA: DoRothEA, ENCODE-proximal, PAZAR, ReMap
- LMNTD2: ENCODE-proximal
- LMO7 (LIM domain 7): DoRothEA, ENCODE-distal, PAZAR
- LOX: DoRothEA, ENCODE-distal, PAZAR
- LOXL2: DoRothEA, ENCODE-proximal, PAZAR
- LOXL4: CollecTRI, DoRothEA, DoRothEA-A, HTRI, HTRIdb, PAZAR; PMID 18586005
- LPAR1 (lysophosphatidic acid receptor 1): ENCODE-distal
- LPIN1: DoRothEA, ENCODE-proximal, PAZAR
- LRCH4: ENCODE-proximal
- LRG1: ENCODE-distal
- LRIG2: CollecTRI, DoRothEA, PAZAR, TRRUST; PMID 22721266
- LTBP2: DoRothEA, ENCODE-proximal, PAZAR
- MACO1: DoRothEA, ENCODE-proximal, PAZAR
- MAF: CollecTRI, DoRothEA, DoRothEA-A, HTRI, HTRIdb, PAZAR; PMID 21163924
